# Fur regulon

Organism: Dorea formicigenerans ATCC 27755
Source: RegPrecise 3
Regulator type: Transcription factor
Regulation mode: repressor
Size: 8 genes in 2 operons
Method: comparative genomics reconstruction; positions are relative to the first gene's start codon

Regulated operons:
Operon PF12672-PF00258-PF10087
  Site: AATGATAATCAAAATCAAT at -37 (score 5.5)
  PF12672 (DORFOR_00837): Protein of unknown function (DUF3793)
  PF00258 (DORFOR_00836): Flavodoxins
  PF10087 (DORFOR_00835): Uncharacterized protein conserved in bacteria (DUF2325)
Operon fur-BACPEC_02635-feoA-feoB-DORFOR_00134
  Sites: ATTGACAATGATTATCATT at -35 (score 5.6); AATGATTATCATTAACAAT at -29 (score 5.2); AATGATAATCAGTTTCAAA at 5 (score 4.8)
  fur (DORFOR_00130): Transcriptional regulator for iron transport and metabolism, Fur family
  BACPEC_02635 (DORFOR_00131): hypothetical protein
  feoA (DORFOR_00132): Ferrous iron transport protein A
  feoB (DORFOR_00133): Ferrous iron transport protein B
  DORFOR_00134: hypothetical protein

Biological process: Iron homeostasis
Effector: Iron ion, (Fe2+)
Regulator family: FUR
Regulator locus tag: DORFOR_00130
Regulog: Fur - Clostridia-3
